Adenosylhomocysteinase (AHCY, UniProt P23526)

Organism: Homo sapiens
Cofactors: 4 NAD
EC: 3.3.1.1
Copies in the complex: 4

Function:
Adenosylhomocysteine is a competitive inhibitor of S-adenosyl-L-methionine-dependent methyl transferase reactions; therefore adenosylhomocysteinase may play a key role in the control of methylations via regulation of the intracellular concentration of adenosylhomocysteine.

Reactions catalysed:
Se-Adenosylselenohomocysteine + Water => Selenohomocysteine + Adenosine
S-Adenosylhomocysteine + Water => Homocysteine + Adenosine